IBTK (inhibitor of Bruton agammaglobulinemia tyrosine kinase)
Signalling relations curated in SPIKE. Organism: Homo sapiens.

- Interacts with: BTK (IP) [PMID 11577348]; SNURF (IP) [PMID 17353931]; EIF4A2 (IP) [PMID 17353931]; RGS2 (IP) [PMID 17353931]; SNRPN (IP) [PMID 17353931]